Lactate activating the NFKB signaling pathway following intracerebral hemorrhage
Lactate potentiates angiogenesis and neurogenesis in experimental intracerebral hemorrhage. Jing Zhou, et al. Exp Mol Med. 2018 Jul;50(7):78. PMC6035243, Fig. 6

Lactate potentiates angiogenesis and neurogenesis by activating the NF-κB signaling pathway following ICH

Automatic matches of the figure's words to Homo sapiens gene names (unchecked): FGF6, FGF17, FGF7, FGF8, FGF9, FGF1, FGF14, VEGFA, VEGFB, FGF22, FGF23, FGF2, FGF3, FGF4, FGF10, VEGFC, PGF, FGF20, FGF13, FGF5, FGF18, FGF16, FGF21, VEGFD, NFKB1, FGF11, FGF19, FGF12, NFKBIA
